Organism: Homo sapiens
Source: OmniPath curated transcription factor targets (part 2 of 2)

Targets, with the resources that list them, continued:
- LGR5: ENCODE-distal
- LIFR: ENCODE-proximal
- LILRB1: CollecTRI, ENCODE-distal, ExTRI; PMID 24038602
- LIMA1: ENCODE-proximal
- LIPC (lipase C, hepatic type): ENCODE-distal
- LIPH: ENCODE-proximal
- LMNA: ARACNe-GTEx, DoRothEA, ENCODE-proximal, HOCOMOCO, ReMap
- LMNB2: ENCODE-proximal
- LMO2: ENCODE-distal
- LPAR6: ENCODE-distal
- LRG1: ENCODE-distal
- LRPPRC: ENCODE-distal
- LRRC32: ENCODE-distal
- LRRC8A: ENCODE-proximal
- LSR: ENCODE-distal, ENCODE-proximal
- LTB4R2: ENCODE-distal
- LUZP4: ENCODE-distal
- LY86: ENCODE-distal
- LYPD6B: ENCODE-distal
- LYZ (lysozyme): ENCODE-distal
- LZTS1: ENCODE-distal
- MAGEA12: ENCODE-distal
- MAGEA2B: ENCODE-distal
- MAGEA3: ENCODE-distal
- MAGEC2 (MAGE family member C2): ENCODE-distal
- MAGOHB: ENCODE-proximal
- MAN1C1: ENCODE-distal
- MAP2K3: ENCODE-proximal
- MAP3K14: DoRothEA, ENCODE-proximal, ReMap
- MAT2A: ENCODE-proximal
- MBIP: ENCODE-proximal
- MDM2: CollecTRI, DoRothEA, TRRUST; PMID 18071306, 22493372
- MDP1: ENCODE-proximal
- ME3: DoRothEA, ENCODE-distal, ReMap
- MEF2C: ENCODE-distal
- MEIOB: ENCODE-distal
- MGME1 (mitochondrial genome maintenance exonuclease 1): ENCODE-proximal
- MMP10: ENCODE-distal
- MMP12: CollecTRI, DoRothEA, HTRI, HTRIdb; PMID 12622720
- MNT: DoRothEA, ENCODE-proximal, ReMap
- MOGAT2: ENCODE-distal
- MPHOSPH6: ENCODE-distal
- MPV17: ENCODE-proximal
- MRGPRF: ENCODE-distal
- MRPL48: ENCODE-proximal
- MSH5: ENCODE-proximal
- MT1G: ENCODE-distal
- MT2A: ENCODE-proximal
- MTF2: ENCODE-distal
- MTHFSD: ENCODE-proximal
- MTMR11: ENCODE-proximal
- MTRNR2L1: ENCODE-proximal
- MTRNR2L2: ENCODE-proximal
- MTRNR2L4: ENCODE-distal
- MTRNR2L8: ENCODE-proximal
- MTTP: ENCODE-distal
- MUC5B: PAZAR; PMID 15262961
- MXD1 (MAX dimerization protein 1): ENCODE-proximal
- MYB: CollecTRI, DoRothEA, ENCODE-distal, ExTRI, FANTOM4, GEREDB, NTNU.Curated, TRRUST; PMID 1527086, 18071306, 22493372
- MYBPH: ENCODE-distal
- MYEOV: DoRothEA, ENCODE-distal, ReMap
- MYL1: ENCODE-distal
- MYL11: ENCODE-distal
- MYL6 (myosin light chain 6): ENCODE-proximal
- MYL6B: ENCODE-proximal
- MYO16: ENCODE-distal
- MYO1B: DoRothEA, ENCODE-distal, ReMap
- MYO1G: ENCODE-distal
- MYO3B: ENCODE-distal
- MYO7A: ENCODE-distal
- MYOG: ENCODE-distal
- MZT1: ENCODE-distal
- N4BP3: ENCODE-proximal
- NBPF1: ENCODE-proximal
- NCBP1: ENCODE-proximal
- NCKAP1: ENCODE-distal
- NDC1: ENCODE-distal
- NEK2: ENCODE-proximal
- NEK3: ENCODE-distal
- NEK6: DoRothEA, ENCODE-distal, ReMap
- NF1: ENCODE-proximal
- NFE2: ENCODE-distal
- NFKBIA: ENCODE-proximal
- NKD1: ENCODE-distal
- NLE1: ENCODE-proximal
- NOD2: ENCODE-distal
- NOP53 (NOP53 ribosome biogenesis factor): ENCODE-distal
- NOP56: ENCODE-proximal
- NOP9: ENCODE-proximal
- NOS2: CollecTRI, DoRothEA, ExTRI, HOCOMOCO, JASPAR, TRRUST; PMID 12788789, 14686613
- NOSTRIN: ENCODE-distal
- NOTCH3: ENCODE-distal
- NOTUM: ENCODE-distal
- NPIPA1: ENCODE-distal
- NQO1 (NAD(P)H quinone dehydrogenase 1): CollecTRI, DoRothEA, ExTRI, GEREDB, NTNU.Curated, TRRUST; PMID 11035254
- NQO2 (N-ribosyldihydronicotinamide:quinone dehydrogenase 2): CollecTRI, DoRothEA, DoRothEA-A, HTRI, HTRIdb, TRRUST; PMID 16545679
- NR0B2: ENCODE-distal, ENCODE-proximal
- NR1D1: ENCODE-proximal
- NR2F1: ENCODE-proximal
- NSD2: ENCODE-distal
- NTS: CollecTRI, DoRothEA, TRRUST; PMID 7791794
- NUBPL: ENCODE-proximal
- NUCB2: ENCODE-distal
- NUDT18: ENCODE-proximal
- NUDT3: ENCODE-distal
- NUDT8 (nudix hydrolase 8): ENCODE-proximal
- NUP153: ENCODE-distal
- NUP214: ENCODE-proximal
- NUP42 (nucleoporin 42): ENCODE-proximal
- NUSAP1: ENCODE-distal
- OLA1: ENCODE-distal
- OLR1: ENCODE-proximal
- OPA1: ENCODE-distal
- OPTN: ENCODE-distal
- ORMDL3: ENCODE-distal
- OSBPL10: ENCODE-distal
- OSER1: ENCODE-proximal
- P2RY10: ENCODE-distal
- P2RY11: ENCODE-distal
- P2RY8 (P2Y receptor family member 8): ENCODE-distal
- P4HB: ENCODE-proximal
- PAGE1: ENCODE-distal
- PAK1: ENCODE-proximal
- PALS2: ENCODE-distal
- PARD6B: DoRothEA, ENCODE-proximal, ReMap
- PARP2: ENCODE-proximal
- PASD1: ENCODE-distal
- PAXBP1: ENCODE-proximal
- PCK1: ENCODE-proximal
- PCK2: ENCODE-proximal
- PCMT1: ENCODE-distal
- PCOLCE: ENCODE-distal
- PCSK5: ENCODE-distal
- PDE4DIP: ENCODE-proximal
- PDGFRA (platelet derived growth factor receptor alpha): ENCODE-distal
- PDGFRB: CollecTRI, ENCODE-distal, ExTRI; PMID 17325341
- PDIK1L: ENCODE-distal
- PECR: ENCODE-distal
- PGCKA1: ENCODE-distal
- PGK1: ENCODE-distal
- PICALM: ENCODE-distal
- PIGZ: ENCODE-distal
- PIK3CG: ENCODE-proximal
- PIK3R5: ENCODE-distal
- PIM1 (Pim-1 proto-oncogene, serine/threonine kinase): DoRothEA, ENCODE-distal, ReMap
- PKP1: ENCODE-distal
- PLAT: CollecTRI, DoRothEA, TRRUST; PMID 9851700
- PLAUR (plasminogen activator, urokinase receptor): CollecTRI, DoRothEA, DoRothEA-A, ExTRI, HTRI, HTRIdb, NTNU.Curated, PAZAR, TRRUST; PMID 10471035, 11234878, 15040011, 17510314, 8798512
- PLCG2: ENCODE-distal
- PLD1: DoRothEA, ENCODE-proximal, ReMap
- PLEK: ENCODE-distal
- PLEKHA6: ENCODE-distal
- PMAIP1: ENCODE-distal
- PMF1: ENCODE-proximal
- PNN: ENCODE-proximal
- POFUT3: ENCODE-proximal
- POLR1H: ENCODE-proximal
- POLR2J3 (RNA polymerase II subunit J3): ENCODE-distal
- POR (cytochrome p450 oxidoreductase): ENCODE-proximal
- POSTN: CollecTRI, ENCODE-distal, ExTRI; PMID 8065334
- POU2F2: ENCODE-distal
- PPARG: ENCODE-proximal
- PPFIA4 (PPFI scaffold protein A4): ENCODE-distal
- PPIL2: ENCODE-proximal
- PPIP5K2: ENCODE-distal
- PPL: ENCODE-proximal
- PPM1A: ENCODE-proximal
- PPM1K: ENCODE-distal
- PPP1R15A: ENCODE-proximal
- PPP1R15B: ENCODE-proximal
- PPP2R5C: ENCODE-distal
- PRAME: ENCODE-proximal
- PRC1: ENCODE-proximal
- PRDM1: ENCODE-proximal
- PRDX2: ENCODE-proximal
- PRKCB: ENCODE-distal
- PRMT1: ENCODE-distal
- PRMT5: ENCODE-proximal
- PRODH2: ENCODE-distal
- PRR15L: ENCODE-distal
- PRRC2A: ENCODE-proximal
- PSMD3: ENCODE-proximal
- PSME1: ENCODE-proximal
- PSME2: ENCODE-proximal
- PSME4: ENCODE-distal
- PTEN: ENCODE-proximal
- PTGER4: ENCODE-proximal
- PTGES: ENCODE-proximal
- PTGIR: ENCODE-distal
- PTGS1: ENCODE-distal
- PTGS2: CollecTRI, DoRothEA, TRRUST; PMID 9620167
- PTMA: ENCODE-proximal
- PTOV1: ENCODE-proximal
- PTP4A1: DoRothEA, ENCODE-proximal, ReMap
- PTP4A2 (protein tyrosine phosphatase 4A2): ENCODE-proximal
- PTPN4: ENCODE-distal
- PTPN7: ENCODE-distal
- PTPRB: ENCODE-distal
- PTPRS: ENCODE-distal
- PUM3: ENCODE-proximal
- PXT1: ENCODE-proximal
- QRFP: ENCODE-proximal
- QSOX1: ENCODE-distal
- RAB11B: ENCODE-proximal
- RAB30: ENCODE-proximal
- RAB34: ENCODE-distal
- RAB36: ENCODE-proximal
- RAB3IL1: ENCODE-distal
- RAB5IF: ENCODE-proximal
- RAD1: ENCODE-proximal
- RAET1E: ENCODE-distal
- RASAL3: ENCODE-distal
- RBCK1: ENCODE-proximal
- RBM39: ENCODE-proximal
- RBM42: ENCODE-proximal
- RBPJ: DoRothEA, ENCODE-distal, ENCODE-proximal, ReMap
- RCAN1: ENCODE-proximal
- RCC1 (regulator of chromosome condensation 1): DoRothEA, ENCODE-proximal, ReMap
- RCL1: ENCODE-distal
- RDH13: ENCODE-proximal
- RFPL4B: ENCODE-distal
- RFTN1: ENCODE-proximal
- RGS1: ENCODE-distal, ENCODE-proximal
- RGS12 (regulator of G protein signaling 12): ENCODE-distal
- RGS13: ENCODE-distal
- RHBDL1: ENCODE-distal
- RHBG: ENCODE-distal
- RHD: ENCODE-distal
- RHOB: ENCODE-proximal
- RHOH: CollecTRI, DoRothEA, ExTRI, HTRI, HTRIdb, NTNU.Curated; PMID 21473742
- RIF1: ENCODE-distal
- RIPOR3: ENCODE-distal
- RMI2: ENCODE-distal
- RNASE1 (ribonuclease A family member 1, pancreatic): ENCODE-distal
- RNASE4: ENCODE-distal
- RNF166: ENCODE-proximal
- RNF31: ENCODE-proximal
- RNF44: ENCODE-proximal
- RNF7: ENCODE-proximal
- RO60: ENCODE-distal
- ROCK2: ENCODE-proximal
- RPL12: ENCODE-distal
- RPL24: ENCODE-proximal
- RPL3: ENCODE-proximal
- RPL32: ENCODE-distal
- RPL9P8: ENCODE-distal
- RPP14: ENCODE-proximal
- RPS19BP1: ENCODE-proximal
- RPS29: ENCODE-proximal
- RPS4X: ENCODE-distal
- RRAGD: ENCODE-distal
- RSPH14: ENCODE-proximal
- RTN2: ENCODE-distal
- RTN4: DoRothEA, ENCODE-proximal, HOCOMOCO, ReMap
- S100A10: DoRothEA, ENCODE-proximal, ReMap
- SAMSN1: ENCODE-distal
- SAT1: CollecTRI, DoRothEA, ExTRI, HTRI, HTRIdb, NTNU.Curated; PMID 20460526
- SBK1 (SH3 domain binding kinase 1): ENCODE-distal
- SCAMP1 (secretory carrier membrane protein 1): ENCODE-proximal
- SCFD1: ENCODE-proximal
- SCLY: ENCODE-distal
- SCN8A: ENCODE-distal
- SCYL3: ENCODE-proximal
- SDF2L1: ENCODE-proximal
- SELENOV: ENCODE-proximal
- SELL: ENCODE-distal
- SEMA3A: DoRothEA, ENCODE-distal, ReMap
- SEMA7A: ENCODE-distal
- SEPTIN9: DoRothEA, ENCODE-proximal, ReMap
- SERPINA1: ENCODE-distal
- SERPINB10 (serpin family B member 10): ENCODE-distal
- SERPINB13: ENCODE-distal
- SERPINB2: ENCODE-distal
- SERPINB3: ENCODE-distal
- SERPINB5: ENCODE-distal
- SERPINB7: ENCODE-distal
- SERPINC1: ENCODE-distal
- SERPIND1: ENCODE-distal
- SERPINE2: ENCODE-distal
- SERPINF2: ENCODE-distal
- SFRP1: ENCODE-distal
- SFTPD: CollecTRI, DoRothEA, TRRUST; PMID 10915785
- SGPP2: ENCODE-distal
- SHC4: ENCODE-proximal
- SHD: ENCODE-distal
- SHISA9: ENCODE-distal
- SKAP1: ENCODE-distal
- SLC13A3: ENCODE-distal
- SLC16A3: ENCODE-proximal
- SLC35E2A: ENCODE-proximal
- SLC39A5: ENCODE-distal
- SLC3A2: DoRothEA, ENCODE-proximal, ReMap
- SLC40A1: ENCODE-distal
- SLC41A2: ENCODE-distal
- SLC45A2: ENCODE-distal
- SLC4A1 (solute carrier family 4 member 1 (Diego blood group)): ENCODE-distal
- SLC4A8: ENCODE-distal
- SLC50A1: ENCODE-proximal
- SLC7A5P2: ENCODE-proximal
- SMARCD2: ENCODE-proximal
- SNHG12: ENCODE-proximal
- SNX16: ENCODE-proximal
- SNX20: ENCODE-distal
- SNX5: ENCODE-proximal
- SOAT2: ENCODE-distal
- SOX4: CollecTRI, DoRothEA, ExTRI, IntAct, NTNU.Curated, TRRUST; PMID 23482931
- SP5: ENCODE-proximal
- SPATA2L: ENCODE-proximal
- SPHK1: ENCODE-proximal
- SPI1: CollecTRI, ENCODE-distal, ExTRI; PMID 9178763
- SPN: ENCODE-distal
- SPON2: ENCODE-distal
- SPRED2: DoRothEA, ENCODE-proximal, HOCOMOCO, JASPAR, ReMap
- SRCAP: ENCODE-distal
- SREBF2: ENCODE-proximal
- SRL (sarcalumenin): ENCODE-distal
- SRRM1 (serine and arginine repetitive matrix 1): ENCODE-distal
- SSBP2: DoRothEA, ENCODE-proximal, ReMap
- SSTR1: ENCODE-proximal
- ST7 (suppression of tumorigenicity 7): ORegAnno; PMID 22951020
- STAG2: ENCODE-distal
- STAP1: ENCODE-distal
- STAR: ENCODE-distal
- STAT1: ENCODE-proximal
- STAT3: DoRothEA, ENCODE-proximal, ReMap
- STAT5A: ENCODE-distal
- STAT5B: ENCODE-distal
- STK17A: ENCODE-proximal
- STRN3: ENCODE-proximal
- STX10: ENCODE-proximal
- STX12: ENCODE-proximal
- STX5: ENCODE-proximal
- STX6: ENCODE-proximal
- SUB1: ENCODE-distal
- SULT1A1 (sulfotransferase family 1A member 1): ENCODE-distal
- SULT1A2: ENCODE-distal
- SULT1A4: ENCODE-distal
- SULT2A1: ENCODE-distal
- SULT2B1: DoRothEA, ENCODE-proximal, ReMap
- TAF11: ENCODE-proximal
- TAL1: ENCODE-distal
- TBX5: ENCODE-distal
- TCF12: DoRothEA, ENCODE-distal, ReMap
- TEAD1: DoRothEA, ENCODE-proximal, ReMap
- TENT5B: ENCODE-proximal
- TESC: ENCODE-distal
- TEX15: ENCODE-distal
- TFF3: ENCODE-distal
- TGFB1: CollecTRI, CytReg, DoRothEA, ExTRI, TFactS, TRRUST; PMID 10843986, 16896927, 19211927, 21515915
- TGFBR2: ENCODE-proximal
- TGM1: ENCODE-distal
- THADA: DoRothEA, ENCODE-proximal, ReMap
- THBS1: ENCODE-distal
- THOC6: ENCODE-proximal
- TIMP1: CollecTRI, DoRothEA, ExTRI, NTNU.Curated, TRRUST; PMID 10051488, 11337499, 12525489, 15860571, 17133482
- TINAGL1: ENCODE-distal
- TINF2: ENCODE-proximal
- TIPRL: ENCODE-proximal
- TKFC: ENCODE-distal
- TKTL1: ENCODE-distal
- TLCD3B: ENCODE-distal
- TLR1: CollecTRI, ENCODE-distal, ExTRI, NTNU.Curated; PMID 17664270
- TLR10: ENCODE-distal
- TM4SF1: ENCODE-proximal
- TM4SF5: ENCODE-distal
- TM9SF1: ENCODE-proximal
- TM9SF4: ENCODE-proximal
- TMEM114 (transmembrane protein 114): ENCODE-proximal
- TMEM121B: ENCODE-proximal
- TMEM126B: ENCODE-distal
- TMEM216: ENCODE-proximal
- TMEM255B: ENCODE-distal
- TMEM37: ENCODE-distal, ENCODE-proximal
- TMEM39A: ENCODE-proximal
- TNFAIP1: ENCODE-proximal
- TNFRSF12A (TNF receptor superfamily member 12A): ENCODE-proximal
- TNFRSF13B (TNF receptor superfamily member 13B): ENCODE-distal, ENCODE-proximal
- TNFRSF9: ENCODE-distal
- TNNI3: ENCODE-distal
- TNS1 (tensin 1): DoRothEA, ENCODE-distal, ReMap
- TOR1AIP2: ENCODE-proximal
- TPM1: ENCODE-proximal
- TPM4: ENCODE-proximal
- TRAPPC1: ENCODE-proximal
- TRAPPC2B: ENCODE-proximal
- TRAPPC6B: ENCODE-proximal
- TRIB1 (tribbles pseudokinase 1): DoRothEA, ENCODE-proximal, ReMap
- TRIM55: ENCODE-distal
- TRIM73: ENCODE-distal
- TRMO: ENCODE-proximal
- TRNP1: ENCODE-proximal
- TSPAN31 (tetraspanin 31): ENCODE-proximal
- TTC1: ENCODE-proximal
- TTR: ENCODE-distal
- TUFT1: ENCODE-proximal
- UBAC1: ENCODE-distal
- UBASH3A: ENCODE-distal
- UBC: ARACNe-GTEx, DoRothEA, ENCODE-proximal, ReMap
- UBE2H: DoRothEA, ENCODE-proximal, ReMap
- UBQLN1: ENCODE-proximal
- UBR4: ENCODE-distal
- UBXN11: ENCODE-distal
- UCKL1: ENCODE-proximal
- UMPS: ENCODE-proximal
- UNC45B (unc-45 myosin chaperone B): ENCODE-proximal
- USP20: ENCODE-distal
- USP3: ENCODE-proximal
- VAMP5: ENCODE-proximal
- VAT1L: ENCODE-distal
- VCX3B: ENCODE-distal
- VIM: ENCODE-distal
- VIP: PAZAR; PMID 10464293
- VRTN: ENCODE-distal
- VWDE (von Willebrand factor D and EGF domains): ENCODE-distal
- WDR74: ENCODE-proximal
- WDR82 (WD repeat domain 82): ENCODE-proximal
- WEE1: ENCODE-proximal
- WHR1: ENCODE-proximal
- WWC2: ENCODE-distal
- WWOX: ENCODE-distal, ENCODE-proximal
- YAP1 (Yes1 associated transcriptional regulator): DoRothEA, ENCODE-distal, ReMap
- YDJC: ENCODE-proximal
- YPEL4 (yippee like 4): ENCODE-proximal
- YTHDC2: ENCODE-proximal
- ZBTB11 (zinc finger and BTB domain containing 11): ENCODE-proximal
- ZBTB35 (zinc finger and BTB domain containing 35): ENCODE-distal
- ZBTB7B: DoRothEA, ENCODE-proximal, ReMap
- ZC3H10: ENCODE-proximal
- ZC3H4: ENCODE-proximal
- ZC4H2: ENCODE-distal
- ZFP36L2: DoRothEA, ENCODE-proximal, ReMap
- ZFYVE27: ENCODE-proximal
- ZGRF1: ENCODE-proximal
- ZIM2: ENCODE-distal
- ZKSCAN2: ENCODE-distal
- ZMYND8: DoRothEA, ENCODE-proximal, ReMap
- ZNF175 (zinc finger protein 175): ENCODE-distal
- ZNF184: ENCODE-proximal
- ZNF217: DoRothEA, ENCODE-proximal, ReMap
- ZNF219: ENCODE-proximal
- ZNF280D: ENCODE-distal
- ZNF335: ENCODE-proximal
- ZNF341: ENCODE-proximal
- ZNF460: ENCODE-distal, ENCODE-proximal
- ZNF543: ENCODE-proximal
- ZNF547: ENCODE-proximal
- ZNF587: ENCODE-distal
- ZNF593: ENCODE-proximal
- ZNF595: ENCODE-distal
- ZNF805: ENCODE-distal
- ZXDB: ENCODE-proximal

Transcription factor: JUND (JunD proto-oncogene, AP-1 transcription factor subunit)
